Pathway: 1-deoxy-D-xylulose 5-phosphate biosynthesis
Organism: Cupriavidus necator (strain ATCC 17699 / DSM 428 / KCTC 22496 / NCIMB 10442 / H16 / Stanier 337) (Ralstonia eutropha)

Class: Metabolic intermediate biosynthesis

Sub-pathway: 1-deoxy-D-xylulose 5-phosphate from D-glyceraldehyde 3-phosphate and pyruvate
Step 1 of 1: 1-deoxy-D-xylulose-5-phosphate synthase, gene dxs (H16_A2732), UniProt Q0K860, EC 2.2.1.7
  D-glyceraldehyde 3-phosphate + pyruvate + H(+) = 1-deoxy-D-xylulose 5-phosphate + CO2 [RHEA:12605]
  Cofactors: Mg(2+), thiamine diphosphate
  Function: Catalyzes the acyloin condensation reaction between C atoms 2 and 3 of pyruvate and glyceraldehyde 3-phosphate to yield 1-deoxy-D-xylulose-5-phosphate (DXP).
  Evidence for the pathway: by sequence model
